1-tetradecanoylglycerol + (9Z)-octadecenoyl-CoA = 1-tetradecanoyl-2-(9Z-octadecenoyl)-glycerol + CoA
Rhea reaction RHEA:38119

Left side:
- 1-tetradecanoylglycerol [1-monomyristoylglycerol]: CHEBI:75562; formula C17H34O4, charge 0; SMILES CCCCCCCCCCCCCC(=O)OCC(O)CO
- (9Z)-octadecenoyl-CoA [oleoyl-CoA(4−)]: CHEBI:57387; formula C39H64N7O17P3S, charge -4; SMILES CCCCCCCC/C=C\CCCCCCCC(=O)SCCNC(=O)CCNC(=O)[C@H](O)C(C)(C)COP(=O)([O-])OP(=O)([O-])OC[C@H]1O[C@@H](n2cnc3c(N)ncnc32)[C@H](O)[C@@H]1OP(=O)([O-])[O-]
Right side:
- 1-tetradecanoyl-2-(9Z-octadecenoyl)-glycerol [1-myristoyl-2-oleoylglycerol]: CHEBI:75582; formula C35H66O5, charge 0; SMILES CCCCCCCC/C=C\CCCCCCCC(=O)OC(CO)COC(=O)CCCCCCCCCCCCC
- CoA [coenzyme A(4−)]: CHEBI:57287; formula C21H32N7O16P3S, charge -4; SMILES CC(C)(COP(=O)([O-])OP(=O)([O-])OC[C@H]1O[C@@H](n2cnc3c(N)ncnc32)[C@H](O)[C@@H]1OP(=O)([O-])[O-])[C@@H](O)C(=O)NCCC(=O)NCCS
Reaction SMILES (left to right): CCCCCCCCCCCCCC(=O)OCC(O)CO.CCCCCCCC/C=C\CCCCCCCC(=O)SCCNC(=O)CCNC(=O)[C@H](O)C(C)(C)COP(=O)([O-])OP(=O)([O-])OC[C@H]1O[C@@H](N2C=NC3=C2N=CN=C3N)[C@H](O)[C@@H]1OP(=O)([O-])[O-]>>CCCCCCCC/C=C\CCCCCCCC(=O)OC(CO)COC(=O)CCCCCCCCCCCCC.CC(C)(COP(=O)([O-])OP(=O)([O-])OC[C@H]1O[C@@H](N2C=NC3=C2N=CN=C3N)[C@H](O)[C@@H]1OP(=O)([O-])[O-])[C@@H](O)C(=O)NCCC(=O)NCCS
Status: approved, chemically balanced.
Specific form of: a 1-acylglycerol + an acyl-CoA = a 1,2-diacylglycerol + CoA (RHEA:39943)

Enzymes curated in Swiss-Prot (5 proteins, 3 organisms):
- Mus musculus (Mouse): Mogat2, 2-acylglycerol O-acyltransferase 2 (Q80W94; physiological direction left-to-right; experimental; PMID:12730219); Mogat1, 2-acylglycerol O-acyltransferase 1 (Q91ZV4; physiological direction left-to-right; curator inference; PMID:12621063)
- Bos taurus (Bovine): MOGAT1, 2-acylglycerol O-acyltransferase 1 (Q70VZ7; physiological direction left-to-right; by similarity)
- Homo sapiens (Human): MOGAT2, 2-acylglycerol O-acyltransferase 2 (Q3SYC2; physiological direction left-to-right; curator inference; PMID:12621063); MOGAT1, 2-acylglycerol O-acyltransferase 1 (Q96PD6; physiological direction left-to-right; by similarity)

Literature: PMID:12621063
